CDKN1A/WAF1/CIP1/p21 induction via HIPK2
Organism: Homo sapiens
Type: Gene Ontology causal activity model

Activities in causal order:
1. activity of HIPK2 [no data found: GO_REF:0000015]
   part of: DNA damage checkpoint signaling [PMID 15897882]
   is causally upstream of, positive effect (+) step 2 (KAT2B protein-lysine-acetyltransferase activity) [direct assay: PMID 15897882]
2. protein-lysine-acetyltransferase activity, enabled by KAT2B [direct assay: PMID 11779500]
   occurs in: chromatin [PMID 11779500]
   part of: positive regulation of transcription initiation by RNA polymerase II (part of DNA damage response, signal transduction by p53 class mediator) [PMID 11779500]
   directly positively regulates (+) step 3 (TP53 DNA-binding transcription factor activity) [direct assay: PMID 11779500, PMID 9891054]
   indirectly positively regulates (+) step 5 (CDKN1A cyclin-dependent protein serine/threonine kinase inhibitor activity) [direct assay: PMID 22713239]
3. DNA-binding transcription factor activity, enabled by TP53 [direct assay: PMID 11779500]
   part of: positive regulation of transcription initiation by RNA polymerase II (part of DNA damage response, signal transduction by p53 class mediator) [PMID 11779500]
   directly positively regulates (+) step 4 (EP300 histone acetyltransferase activity) [direct assay: PMID 7796420]
4. histone acetyltransferase activity, enabled by EP300 [direct assay: PMID 23870121]
   part of: positive regulation of transcription initiation by RNA polymerase II (part of DNA damage response, signal transduction by p53 class mediator) [PMID 23870121]
   indirectly positively regulates (+) step 5 (CDKN1A cyclin-dependent protein serine/threonine kinase inhibitor activity) [evidence: PMID 7796420]
5. cyclin-dependent protein serine/threonine kinase inhibitor activity, enabled by CDKN1A [direct assay: PMID 19170105]
   part of: DNA damage checkpoint signaling (part of DNA damage response, signal transduction by p53 class mediator) [PMID 19170105]

Gene products: CDKN1A, EP300, HIPK2, KAT2B, TP53